Smpd4: innate immunity interactions
Curated in InnateDB. Organism: Mus musculus.

- Eed interacts with Smpd4 (physical association). coimmunoprecipitation, stem cell, embryo, PMID 24457600; affinity chromatography technology, PMID 24457600